Signed pathway graph from BioCarta. Organism: Homo sapiens.

- Bb-94 inhibits (-) ErbB4/ErbB4
- ErbB4 activators/ErbB4/ErbB4 is a complex of ERBB4, ErbB4 activators
- ErbB4 activators/ErbB4/ErbB4 activates or gives rise to (+) ErbB4/ErbB4; PKC
- PKC activates or gives rise to (+) ADAM17
- ADAM17 activates or gives rise to (+) ErbB4/ErbB4
- Gamma Secretase activates or gives rise to (+) ErbB4/ErbB4
- ErbB4/ErbB4 activates or gives rise to (+) ErbB4/ErbB4

Genes (3): ADAM17, ERBB4, PRRT2

Pathway: g-secretase mediated erbb4 signaling pathway